Relations of Homo sapiens OFD1 in Comparative Toxicogenomics Database, through Pathway Commons

OFD1 is affected by 17beta-hydroxy-5alpha-androstan-3-one [PMID 29581250]; FR900359 [PMID 37730182]; Lactic Acid [PMID 30851411]; N(alpha)-methyl-L-tryptophan [PMID 31054353]; Resveratrol [PMID 23557933]; aristolochic acid A [PMID 33212167]; bisphenol A [PMID 31601247]; caffeine [PMID 35688186]; copper(II) sulfate [PMID 19549813]; coumarin [PMID 35688186]; diuron [PMID 35967413]; formaldehyde [PMID 20655997]; perfluorooctane-1-sulfonic acid [PMID 27153767]; sodium arsenite [PMID 28595984, 34032870]; trichostatin A [PMID 24935251]; valproic acid [PMID 23179753, 25979313, 29154799].